E 4031
Drosophila melanogaster, Comparative Toxicogenomics Database, MeSH C063968

E 4031 results in decreased activity of protein:
- sei (PMID 32553709)

Effects on cell and tissue processes:
- E 4031 results in increased positive regulation of excitatory postsynaptic potential, in Abdomen, Muscles, Neuromuscular Junction (PMID 32553709)
